One subsystem of papla-GEM, a genome-scale metabolic model of Papiliotrema laurentii: 355 reactions and 219 genes (part 2 of 2).

177. tyrosine transaminase, EC 2.6.1.1
   3-(4-hydroxyphenyl)pyruvate + L-glutamate → 2-oxoglutarate + L-tyrosine  (peroxisome)
   Genes: PAPLA_05474 or PAPLA_05606
   Rhea 15093; KEGG R00734; MetaNetX MNXR105000

178. L-erythro-4-hydroxyglutamate:2-oxoglutarate aminotransferase, EC 2.6.1.1
   2-oxoglutarate + erythro-4-hydroxy-L-glutamic acid → 4-hydroxy-2-oxoglutarate + L-glutamate  (peroxisome)
   Genes: PAPLA_05474 or PAPLA_05606
   MetaNetX MNXR97908

179. acyl-CoA oxidase (hexadecanoyl-CoA), EC 1.3.3.6
   oxygen + palmitoyl-CoA → hexadec-2-enoyl-CoA + hydrogen peroxide  (peroxisome)
   Genes: PAPLA_02012 or PAPLA_02013

180. acetyl-CoA C-acyltransferase (tetracosanoyl-CoA), EC 2.3.1.16
   3-oxohexacosanoyl-CoA + CoA → acetyl-CoA + tetracosanoyl-CoA  (peroxisome)
   Genes: PAPLA_00899 or PAPLA_01492 or PAPLA_01644
   MetaNetX MNXR124343

181. acyl-CoA oxidase (tetracosanoyl-CoA), EC 1.3.3.6
   oxygen + tetracosanoyl-CoA → hydrogen peroxide + trans-tetracos-2-enoyl-CoA  (peroxisome)
   Genes: PAPLA_02012 or PAPLA_02013

182. acetyl-CoA C-acyltransferase (myristoyl-CoA), EC 2.3.1.16
   3-oxopalmitoyl-CoA + CoA → acetyl-CoA + myristoyl-CoA  (peroxisome)
   Genes: PAPLA_00899 or PAPLA_01492 or PAPLA_01644
   Rhea 18161; KEGG R03991; MetaNetX MNXR95203

183. acyl-CoA oxidase (tetradecanoyl-CoA), EC 1.3.3.6
   myristoyl-CoA + oxygen → hydrogen peroxide + trans-tetradec-2-enoyl-CoA  (peroxisome)
   Genes: PAPLA_02012 or PAPLA_02013
   Rhea 40183; MetaNetX MNXR95366

184. acetyl-CoA C-acyltransferase (lauroyl-CoA), EC 2.3.1.16
   3-oxotetradecanoyl-CoA + CoA → acetyl-CoA + lauroyl-CoA  (peroxisome)
   Genes: PAPLA_00899 or PAPLA_01492 or PAPLA_01644
   Rhea 31091; KEGG R03858; MetaNetX MNXR95201

185. acyl-CoA oxidase (dodecanoyl-CoA), EC 1.3.3.6
   lauroyl-CoA + oxygen → hydrogen peroxide + trans-dodec-2-enoyl-CoA  (peroxisome)
   Genes: PAPLA_02012 or PAPLA_02013
   Rhea 40171; MetaNetX MNXR95365

186. acetyl-CoA C-acyltransferase (octanoyl-CoA), EC 2.3.1.16
   3-oxodecanoyl-CoA + CoA → acetyl-CoA + octanoyl-CoA  (peroxisome)
   Genes: PAPLA_00899 or PAPLA_01492 or PAPLA_01644
   Rhea 31087; KEGG R03778; MetaNetX MNXR95198

187. acyl-CoA oxidase (octanoyl-CoA), EC 1.3.3.6
   octanoyl-CoA + oxygen → hydrogen peroxide + trans-oct-2-enoyl-CoA  (peroxisome)
   Genes: PAPLA_02012 or PAPLA_02013
   Rhea 40175; MetaNetX MNXR117687

188. acetyl-CoA C-acyltransferase (decanoyl-CoA), EC 2.3.1.16
   3-oxolauroyl-CoA + CoA → acetyl-CoA + decanoyl-CoA  (peroxisome)
   Genes: PAPLA_00899 or PAPLA_01492 or PAPLA_01644
   Rhea 31183; KEGG R04742; MetaNetX MNXR95200

189. acyl-CoA oxidase (decanoyl-CoA), EC 1.3.3.6
   decanoyl-CoA + oxygen → hydrogen peroxide + trans-dec-2-enoyl-CoA  (peroxisome)
   Genes: PAPLA_02012 or PAPLA_02013
   Rhea 40179; MetaNetX MNXR127526

190. peroxisomal acyl-CoA thioesterase, EC 3.1.2.2
   decanoyl-CoA + H2O → CoA + decanoate + H+  (peroxisome)
   Genes: PAPLA_00301

191. acetyl-CoA synthetase nuclear, EC 6.2.1.1
   acetate + ATP + CoA → acetyl-CoA + AMP + diphosphate  (nucleus)
   Genes: PAPLA_05332
   Rhea 23176; KEGG R00235; MetaNetX MNXR95413

192. acyl-CoA oxidase (hexacosanoyl-CoA), EC 1.3.3.6
   hexacosanoyl-CoA + oxygen → hydrogen peroxide + trans-hexacos-2-enoyl-CoA  (peroxisome)
   Genes: PAPLA_02012 or PAPLA_02013
   MetaNetX MNXR124346

193. adenosine monophosphate deaminase, EC 3.5.4.6
   AMP + H+ + H2O → ammonium + IMP  (cytoplasm)
   Genes: PAPLA_02769
   Rhea 14777; KEGG R00181; MetaNetX MNXR95824

194. adenylate kinase, EC 2.7.4.3
   AMP + ATP → 2 ADP  (cytoplasm)
   Genes: PAPLA_01917 or PAPLA_02396 or PAPLA_02489
   Rhea 12973; KEGG R00127; MetaNetX MNXR95450

195. adenylate kinase, EC 2.7.4.10
   AMP + ATP → 2 ADP  (mitochondrion)
   Genes: PAPLA_02396 or PAPLA_02489
   Rhea 12973; KEGG R00127; MetaNetX MNXR95450

196. adenylate kinase (GTP), EC 2.7.4.10
   AMP + GTP ⇌ ADP + GDP  (mitochondrion)
   Genes: PAPLA_02396 or PAPLA_02489
   Rhea 29863; MetaNetX MNXR95452

197. mitochondrial alcohol dehydrogenase, EC 1.1.1.1
   acetaldehyde + H+ + NADH → ethanol + NAD  (mitochondrion)
   Genes: PAPLA_02635
   Rhea 25290; KEGG R00754; MetaNetX MNXR95725

198. aldehyde dehydrogenase (2-methylbutanol, NAD), EC 1.1.1.1
   2-methylbutanal + H+ + NADH → 2-methylbutanol + NAD  (mitochondrion)
   Genes: PAPLA_02635
   MetaNetX MNXR95716

199. aldehyde dehydrogenase (2-phenylethanol, NAD), EC 1.1.1.-, 1.1.1.1, 1.1.1.284
   H+ + NADH + phenylacetaldehyde → 2-phenylethanol + NAD  (cytoplasm)
   Genes: PAPLA_02635 or PAPLA_04110
   KEGG R02611; MetaNetX MNXR95722

200. aldehyde dehydrogenase (2-phenylethanol, NAD), EC 1.1.1.1
   H+ + NADH + phenylacetaldehyde → 2-phenylethanol + NAD  (mitochondrion)
   Genes: PAPLA_02635
   KEGG R02611; MetaNetX MNXR95722

201. aldehyde dehydrogenase (2-phenylethanol, NADP), EC 1.1.1.2
   H+ + NADPH + phenylacetaldehyde → 2-phenylethanol + NADP(+)  (cytoplasm)
   Genes: PAPLA_00744 or PAPLA_01225 or PAPLA_02850 or PAPLA_03428
   MetaNetX MNXR95723

202. aldehyde dehydrogenase (3-aminopropanal, NAD), EC 1.2.1.3
   3-aminopropanal + H2O + NAD → beta-alanine + 2 H+ + NADH  (cytoplasm)
   Genes: PAPLA_01760 or PAPLA_02435 or PAPLA_03515 or PAPLA_04152 or PAPLA_04722 or PAPLA_05667
   Rhea 30695; KEGG R00904; MetaNetX MNXR95748

203. pantothenate synthase, EC 6.3.2.1
   (R)-pantoate + ATP + beta-alanine → (R)-pantothenate + AMP + diphosphate + H+  (cytoplasm)
   Genes: PAPLA_02414
   Rhea 10912; KEGG R02473; MetaNetX MNXR102345;MNXR139115;MNXR141944

204. aldehyde dehydrogenase (acetylaldehyde, NAD), EC 1.2.1.5
   acetaldehyde + H2O + NAD → acetate + 2 H+ + NADH  (mitochondrion)
   Genes: PAPLA_00036 or PAPLA_01760 or PAPLA_02435 or PAPLA_03515 or PAPLA_04152 or PAPLA_04722 or PAPLA_05667
   Rhea 25294; KEGG R00710; MetaNetX MNXR95749

205. aldehyde dehydrogenase (indole-3-acetaldehyde, NAD), EC 1.2.1.5
   H2O + indol-3-ylacetaldehyde + NAD → 2 H+ + indole-3-acetate + NADH  (mitochondrion)
   Genes: PAPLA_00036 or PAPLA_01760 or PAPLA_02435 or PAPLA_03515 or PAPLA_04152 or PAPLA_04722 or PAPLA_05667
   Rhea 30867; KEGG R02678; MetaNetX MNXR95744

206. aldehyde dehydrogenase (isoamyl alcohol, NAD), EC 1.1.1.1
   3-methylbutanal + H+ + NADH → isoamylol + NAD  (mitochondrion)
   Genes: PAPLA_02635
   Rhea 18529; KEGG R05685; MetaNetX MNXR138038

207. aldehyde dehydrogenase (isobutyl alcohol, NAD), EC 1.1.1.1
   H+ + isobutyraldehyde + NADH → isobutanol + NAD  (mitochondrion)
   Genes: PAPLA_02635
   MetaNetX MNXR95718

208. aldehyde dehydrogenase (phenylacetaldehyde, NAD), EC 1.2.1.3
   H2O + NAD + phenylacetaldehyde → 2 H+ + NADH + phenylacetic acid  (cytoplasm)
   Genes: PAPLA_01760 or PAPLA_02435 or PAPLA_03515 or PAPLA_04152 or PAPLA_04722 or PAPLA_05667
   Rhea 21392; KEGG R02536; MetaNetX MNXR95743;MNXR141948

209. aldehyde dehydrogenase (tryptophol, NAD), EC 1.1.1.1
   H+ + indol-3-ylacetaldehyde + NADH → NAD + tryptophol  (mitochondrion)
   Genes: PAPLA_02635
   Rhea 14873; KEGG R02679; MetaNetX MNXR95724

210. Aminobutyraldehyde dehydrogenase, EC 1.2.1.5
   4-aminobutanal + H2O + NAD → gamma-aminobutyrate + 2 H+ + NADH  (mitochondrion)
   Genes: PAPLA_00036 or PAPLA_01760 or PAPLA_02435 or PAPLA_03515 or PAPLA_04152 or PAPLA_04722 or PAPLA_05667
   Rhea 19105; KEGG R02549; MetaNetX MNXR95191

211. C-5 sterol desaturase, EC 1.14.19.20
   episterol + H+ + NADPH + oxygen → ergosta-5,7,24(28)-trien-3beta-ol + 2 H2O + NADP(+)  (cytoplasm)
   Genes: PAPLA_01518
   Rhea 33463; MetaNetX MNXR126641;MNXR137205

212. catalase, EC 1.11.1.6
   2 hydrogen peroxide → 2 H2O + oxygen  (cytoplasm)
   Genes: PAPLA_01929 or PAPLA_03509
   Rhea 20309; KEGG R00009; MetaNetX MNXR96455

213. catalase, EC 1.11.1.6
   2 hydrogen peroxide → 2 H2O + oxygen  (peroxisome)
   Genes: PAPLA_01929 or PAPLA_03509 or PAPLA_04772
   Rhea 20309; KEGG R00009; MetaNetX MNXR96455

214. cis-prenyltransferase step 01, EC 2.5.1.87
   farnesyl diphosphate + isopentenyl diphosphate → diphosphate + geranylgeranyl diphosphate  (lipid particle)
   Genes: PAPLA_03087
   Rhea 17653; KEGG R02061; MetaNetX MNXR99650

215. cis-prenyltransferase step 02, EC 2.5.1.87
   geranylgeranyl diphosphate + isopentenyl diphosphate → diphosphate + pentaprenyl diphosphate  (lipid particle)
   Genes: PAPLA_03087
   Rhea 25694; KEGG R07475; MetaNetX MNXR100137

216. cis-prenyltransferase step 03, EC 2.5.1.87
   isopentenyl diphosphate + pentaprenyl diphosphate → diphosphate + hexaprenyl diphosphate  (lipid particle)
   Genes: PAPLA_03087
   Rhea 22632; KEGG R05613; MetaNetX MNXR103150

217. cis-prenyltransferase step 04, EC 2.5.1.87
   hexaprenyl diphosphate + isopentenyl diphosphate → diphosphate + heptaprenyl diphosphate  (lipid particle)
   Genes: PAPLA_03087
   Rhea 20836; KEGG R05612;R08750; MetaNetX MNXR100621;MNXR112249

218. cis-prenyltransferase step 05, EC 2.5.1.87
   heptaprenyl diphosphate + isopentenyl diphosphate → diphosphate + octaprenyl diphosphate  (lipid particle)
   Genes: PAPLA_03087
   KEGG R05611;R08751; MetaNetX MNXR109713;MNXR112250

219. cis-prenyltransferase step 06, EC 2.5.1.87
   isopentenyl diphosphate + octaprenyl diphosphate → diphosphate + nonaprenyl diphosphate  (lipid particle)
   Genes: PAPLA_03087
   Rhea 11324; KEGG R07267;R08752; MetaNetX MNXR110950;MNXR112251

220. cis-prenyltransferase step 07, EC 2.5.1.87
   isopentenyl diphosphate + nonaprenyl diphosphate → decaprenyl diphosphate + diphosphate  (lipid particle)
   Genes: PAPLA_03087
   KEGG R08747;R08753; MetaNetX MNXR112246;MNXR112252;MNXR139637

221. cis-prenyltransferase step 08, EC 2.5.1.87
   decaprenyl diphosphate + isopentenyl diphosphate → diphosphate + undecaprenyl diphosphate  (lipid particle)
   Genes: PAPLA_03087
   KEGG R07269; MetaNetX MNXR105052;MNXR110952;MNXR139515

222. cis-prenyltransferase step 09, EC 2.5.1.87
   isopentenyl diphosphate + undecaprenyl diphosphate → diphosphate + dodecaprenyl diphosphate  (lipid particle)
   Genes: PAPLA_03087

223. cis-prenyltransferase step 10, EC 2.5.1.87
   dodecaprenyl diphosphate + isopentenyl diphosphate → diphosphate + tridecaprenyl diphosphate  (lipid particle)
   Genes: PAPLA_03087

224. cis-prenyltransferase step 11, EC 2.5.1.87
   isopentenyl diphosphate + tridecaprenyl diphosphate → diphosphate + tetradecaprenyl diphosphate  (lipid particle)
   Genes: PAPLA_03087

225. cis-prenyltransferase step 12, EC 2.5.1.87
   isopentenyl diphosphate + tetradecaprenyl diphosphate → diphosphate + pentadecaprenyl diphosphate  (lipid particle)
   Genes: PAPLA_03087

226. cis-prenyltransferase step 13, EC 2.5.1.87
   isopentenyl diphosphate + pentadecaprenyl diphosphate → diphosphate + hexadecaprenyl diphosphate  (lipid particle)
   Genes: PAPLA_03087

227. cis-prenyltransferase step 14, EC 2.5.1.87
   hexadecaprenyl diphosphate + isopentenyl diphosphate ⇌ diphosphate + heptadecaprenyl diphosphate  (lipid particle)
   Genes: PAPLA_03087

228. cis-prenyltransferase step 15, EC 2.5.1.87
   heptadecaprenyl diphosphate + isopentenyl diphosphate ⇌ diphosphate + octadecaprenyl diphosphate  (lipid particle)
   Genes: PAPLA_03087

229. cis-prenyltransferase step 16, EC 2.5.1.87
   isopentenyl diphosphate + octadecaprenyl diphosphate → diphosphate + nonadecaprenyl diphosphate  (lipid particle)
   Genes: PAPLA_03087

230. cis-prenyltransferase step 17, EC 2.5.1.87
   isopentenyl diphosphate + nonadecaprenyl diphosphate → diphosphate + icosaprenyl diphosphate  (lipid particle)
   Genes: PAPLA_03087

231. cis-prenyltransferase step 18, EC 2.5.1.87
   icosaprenyl diphosphate + isopentenyl diphosphate → diphosphate + henicosaprenyl diphosphate  (lipid particle)
   Genes: PAPLA_03087

232. cis-prenyltransferase step 19, EC 2.5.1.87
   henicosaprenyl diphosphate + isopentenyl diphosphate → diphosphate + docosaprenyl diphosphate  (lipid particle)
   Genes: PAPLA_03087

233. citrate to cis-aconitate(3-), cytoplasmic, EC 4.2.1.3
   citrate ⇌ cis-aconitate + H2O  (cytoplasm)
   Genes: PAPLA_03150 or PAPLA_05623
   Rhea 10228; KEGG R01325; MetaNetX MNXR95386

234. cis-aconitate(3-) to isocitrate, EC 4.2.1.3
   cis-aconitate + H2O ⇌ isocitrate  (cytoplasm)
   Genes: PAPLA_03150 or PAPLA_05623
   Rhea 22144; KEGG R01900; MetaNetX MNXR95387;MNXR115664

235. isocitrate lyase, EC 4.1.3.1, 4.1.3.30
   isocitrate → glyoxylate + succinate  (cytoplasm)
   Genes: PAPLA_01703
   Rhea 13245; KEGG R00479; MetaNetX MNXR100789;MNXR115982

236. cysteine synthase, EC 2.5.1.47, 2.5.1.49
   hydrogen sulfide + O-acetyl-L-serine → acetate + H+ + L-cysteine  (cytoplasm)
   Genes: PAPLA_05226
   Rhea 14829; KEGG R00897; MetaNetX MNXR97007

237. cystathionine gamma-synthase, EC 2.5.1.48
   L-cysteine + O-acetyl-L-homoserine → acetate + H+ + L-cystathionine  (cytoplasm)
   Genes: PAPLA_00550
   Rhea 30931; KEGG R03217; MetaNetX MNXR95637;MNXR134353

238. cystathionine b-lyase, EC 4.4.1.8
   H2O + L-cystathionine → ammonium + L-homocysteine + pyruvate  (cytoplasm)
   Genes: PAPLA_02274
   Rhea 13965; KEGG R01286; MetaNetX MNXR132627;MNXR138161;MNXR141666

239. 5-methyltetrahydropteroyltriglutamate-homocysteine S-methyltransferase, EC 2.1.1.14
   5-methyltetrahydropteroyltri-L-glutamic acid + L-homocysteine → L-methionine + tetrahydropteroyltri-L-glutamic acid  (cytoplasm)
   Genes: PAPLA_02319
   Rhea 21196; KEGG R04405; MetaNetX MNXR101555;MNXR138611

240. methionine adenosyltransferase, EC 2.5.1.6
   ATP + H2O + L-methionine → diphosphate + phosphate + S-adenosyl-L-methionine  (cytoplasm)
   Genes: PAPLA_01631
   Rhea 21080; KEGG R00177; MetaNetX MNXR101407

241. S-adenosyl-methionine delta-24-sterol-c-methyltransferase, EC 2.1.1.41
   S-adenosyl-L-methionine + zymosterol → fecosterol + H+ + S-adenosyl-L-homocysteine  (cytoplasm)
   Genes: PAPLA_03982
   Rhea 21128; KEGG R04427; MetaNetX MNXR104270

242. uroporphyrinogen methyltransferase, EC 2.1.1.107
   2 S-adenosyl-L-methionine + uroporphyrinogen III → H+ + precorrin-2 + 2 S-adenosyl-L-homocysteine  (cytoplasm)
   Genes: PAPLA_04752
   Rhea 32459; KEGG R03194; MetaNetX MNXR105137

243. sirohydrochlorin dehydrogenase, EC 1.3.1.76, 4.99.1.4
   NAD + precorrin-2 → H+ + NADH + sirohydrochlorin  (cytoplasm)
   Genes: PAPLA_05908
   Rhea 15613; KEGG R03947; MetaNetX MNXR104373

244. sirohydrochlorin ferrochetalase, EC 1.3.1.76, 4.99.1.4
   iron(2+) + sirohydrochlorin → 3 H+ + siroheme  (cytoplasm)
   Genes: PAPLA_05908
   Rhea 24360; KEGG R02864; MetaNetX MNXR104375

245. methionine synthase, EC 2.1.1.14
   5-methyltetrahydrofolate + L-homocysteine → H+ + L-methionine + THF  (cytoplasm)
   Genes: PAPLA_02319
   Rhea 11172; KEGG R00946; MetaNetX MNXR138591;MNXR139019;MNXR141853

246. formaldehyde dehydrogenase, EC 1.1.1.-, 1.1.1.1, 1.1.1.284
   formaldehyde + glutathione + NAD → H+ + NADH + S-formylglutathione  (cytoplasm)
   Genes: PAPLA_04110
   MetaNetX MNXR99236

247. glucan 1,4-alpha-glucosidase, EC 2.4.1.25, 3.2.1.33
   glycogen + H2O → D-glucose  (cytoplasm)
   Genes: PAPLA_01354
   MetaNetX MNXR100180

248. hexokinase (D-glucose:ATP), EC 2.7.1.1, 2.7.1.2
   ATP + D-glucose → ADP + D-glucose 6-phosphate + H+  (cytoplasm)
   Genes: PAPLA_01860 or PAPLA_03777
   Rhea 17825; KEGG R00299; MetaNetX MNXR100612

249. phosphoglucomutase, EC 5.4.2.2
   D-glucose 6-phosphate ⇌ D-glucose 1-phosphate  (cytoplasm)

250. glutamate-5-semialdehyde dehydrogenase, EC 1.2.1.41
   H+ + L-gamma-glutamyl phosphate + NADPH → L-glutamic 5-semialdehyde + NADP(+) + phosphate  (cytoplasm)
   Genes: PAPLA_04838
   Rhea 19541; KEGG R03313; MetaNetX MNXR99896

251. glycogen phosphorylase, EC 2.4.1.1
   glycogen + phosphate → D-glucose 1-phosphate  (cytoplasm)
   Genes: PAPLA_05741 or PAPLA_05742
   MetaNetX MNXR100214;MNXR133422

252. GTP cyclohydrolase II, EC 3.5.4.25
   GTP + 3 H2O → 2,5-diamino-4-hydroxy-6-(5-phosphoribosylamino)pyrimidine + diphosphate + formate + 2 H+  (cytoplasm)
   Genes: PAPLA_00497
   Rhea 23704; KEGG R00425; MetaNetX MNXR100455

253. hexokinase (D-fructose:ATP), EC 2.7.1.1
   ATP + D-fructose → ADP + D-fructose 6-phosphate + H+  (cytoplasm)
   Genes: PAPLA_01860 or PAPLA_03777
   Rhea 16125; KEGG R00867; MetaNetX MNXR106668;MNXR138998

254. hexokinase (D-mannose:ATP), EC 2.7.1.1
   ATP + D-mannose → ADP + D-mannose 6-phosphate + H+  (cytoplasm)
   Genes: PAPLA_01860 or PAPLA_03777
   Rhea 11028; KEGG R01326; MetaNetX MNXR95795;MNXR138046

255. phosphomannomutase, EC 5.4.2.8
   D-mannose 1-phosphate ⇌ D-mannose 6-phosphate  (cytoplasm)
   Genes: PAPLA_00856
   KEGG R01818; MetaNetX MNXR138640

256. isocitrate dehydrogenase (NADP+), peroxisomal, EC 1.1.1.42
   isocitrate + NADP(+) → 2-oxoglutarate + CO2 + NADPH  (peroxisome)
   Genes: PAPLA_03860
   Rhea 19629; KEGG R00267; MetaNetX MNXR100781;MNXR115983

257. itaconate-CoA ligase (ADP-forming), EC 6.2.1.5
   ATP + CoA + itaconate ⇌ ADP + itaconyl-CoA + phosphate  (mitochondrion)
   Genes: PAPLA_05311 and PAPLA_00410
   KEGG R02404; MetaNetX MNXR100884

258. L-hydroxyproline reductase (NADP), EC 1.5.1.2
   1-pyrroline-3-hydroxy-5-carboxylic acid + 2 H+ + NADPH → L-proline + NADP(+)  (cytoplasm)
   Genes: PAPLA_05909

259. L-serine deaminase, EC 4.3.1.17, 4.3.1.19
   L-serine → ammonium + pyruvate  (cytoplasm)
   Genes: PAPLA_00968
   Rhea 19169; KEGG R00220;R00223; MetaNetX MNXR104339

260. L-threonine deaminase, EC 4.3.1.19
   L-threonine → 2-oxobutanoate + ammonium  (mitochondrion)
   Genes: PAPLA_02126
   Rhea 22108; KEGG R00996; MetaNetX MNXR104714

261. 2-aceto-2-hydroxybutanoate synthase, EC 2.2.1.6
   2-oxobutanoate + H+ + pyruvate → (S)-2-acetyl-2-hydroxybutanoate + CO2  (mitochondrion)
   Genes: PAPLA_03446

262. ketol-acid reductoisomerase (2-aceto-2-hydroxybutanoate), EC 1.1.1.86
   (S)-2-acetyl-2-hydroxybutanoate + H+ + NADPH → (2R,3R)-2,3-dihydroxy-3-methylpentanoate + NADP(+)  (mitochondrion)
   Genes: PAPLA_05800
   Rhea 13493; MetaNetX MNXR100902

263. dihydroxy-acid dehydratase (2,3-dihydroxy-3-methylpentanoate), EC 4.2.1.9
   (2R,3R)-2,3-dihydroxy-3-methylpentanoate → (S)-3-methyl-2-oxopentanoate + H2O  (mitochondrion)
   Genes: PAPLA_01836
   Rhea 27694; KEGG R05070; MetaNetX MNXR97359;MNXR134508

264. lanosterol synthase, EC 5.4.99.7
   (S)-2,3-epoxysqualene → lanosterol  (cytoplasm)
   Genes: PAPLA_02991 or PAPLA_02993
   Rhea 14621; KEGG R03199; MetaNetX MNXR101117;MNXR124219

265. cytochrome P450 lanosterol 14-alpha-demethylase (NADP), EC 1.14.13.70, 1.6.2.4
   2 H+ + lanosterol + 3 NADPH + 3 oxygen → 4,4-dimethyl-5alpha-cholesta-8,14,24-trien-3beta-ol + formate + 4 H2O + 3 NADP(+)  (cytoplasm)
   Genes: PAPLA_04643 and PAPLA_02502
   Rhea 25286; KEGG R05640; MetaNetX MNXR109729;MNXR124240

266. C-14 sterol reductase, EC 1.3.1.70
   4,4-dimethyl-5alpha-cholesta-8,14,24-trien-3beta-ol + H+ + NADPH → 14-demethyllanosterol + NADP(+)  (cytoplasm)
   Genes: PAPLA_04602
   Rhea 18561; KEGG R05639; MetaNetX MNXR109728;MNXR124241;MNXR139386

267. methylisocitrate lyase, EC 4.1.3.30
   (2S,3R)-3-hydroxybutane-1,2,3-tricarboxylic acid → pyruvate + succinate  (mitochondrion)
   Genes: PAPLA_01703
   Rhea 16809; KEGG R00409; MetaNetX MNXR101415

268. pyruvate dehydrogenase, EC 1.2.4.1, 1.8.1.4, 2.3.1.12
   CoA + NAD + pyruvate → acetyl-CoA + CO2 + NADH  (mitochondrion)
   Genes: PAPLA_04542 or (PAPLA_04816 and PAPLA_02580 and PAPLA_02484 and PAPLA_00369 and PAPLA_00369) or PAPLA_02883
   Rhea 28042; KEGG R00209; MetaNetX MNXR102425

269. acetolactate synthase, EC 2.2.1.6
   H+ + 2 pyruvate → 2-acetyllactic acid + CO2  (mitochondrion)
   Genes: PAPLA_03446

270. acetohydroxy acid isomeroreductase, EC 1.1.1.86
   2-acetyllactic acid + H+ + NADPH → (R)-2,3-dihydroxy-3-methylbutanoate + NADP(+)  (mitochondrion)
   Genes: PAPLA_05800
   KEGG R03051; MetaNetX MNXR107913

271. dihydroxy-acid dehydratase (2,3-dihydroxy-3-methylbutanoate), EC 4.2.1.9
   (R)-2,3-dihydroxy-3-methylbutanoate → 3-methyl-2-oxobutanoate + H2O  (mitochondrion)
   Genes: PAPLA_01836
   Rhea 24809;20936; KEGG R04441;R01209; MetaNetX MNXR97358;MNXR106867

272. O-acetylhomoserine (thiol)-lyase, EC 2.5.1.47, 2.5.1.49
   methanethiol + O-acetyl-L-homoserine → acetate + H+ + L-methionine  (cytoplasm)
   Genes: PAPLA_05226
   Rhea 10048; KEGG R00651; MetaNetX MNXR95634

273. O-acetylhomoserine (thiol)-lyase, EC 2.5.1.47, 2.5.1.49
   hydrogen sulfide + O-acetyl-L-homoserine → acetate + H+ + L-homocysteine  (cytoplasm)
   Genes: PAPLA_05226
   Rhea 27822; KEGG R01287; MetaNetX MNXR95631;MNXR138035

274. porphobilinogen synthase, EC 4.2.1.24
   2 5-aminolevulinate → H+ + 2 H2O + porphobilinogen  (cytoplasm)
   Genes: PAPLA_04534
   Rhea 24064; KEGG R00036; MetaNetX MNXR103095

275. hydroxymethylbilane synthase, EC 2.5.1.61
   H2O + 4 porphobilinogen → 4 ammonium + preuroporphyrinogen  (cytoplasm)
   Genes: PAPLA_02800
   Rhea 13185; KEGG R00084; MetaNetX MNXR100658

276. uroporphyrinogen-III synthase, EC 4.2.1.75
   preuroporphyrinogen → H2O + uroporphyrinogen III  (cytoplasm)
   Genes: PAPLA_02324

277. uroporphyrinogen decarboxylase (uroporphyrinogen III), EC 4.1.1.37
   4 H+ + uroporphyrinogen III → 4 CO2 + coproporphyrinogen III  (cytoplasm)
   Genes: PAPLA_03539
   Rhea 19865; KEGG R03197; MetaNetX MNXR105140

278. coproporphyrinogen oxidase (O2 required), EC 1.3.3.3
   coproporphyrinogen III + 2 H+ + oxygen → 2 CO2 + 2 H2O + protoporphyrinogen  (cytoplasm)
   Genes: PAPLA_05127
   Rhea 18257; KEGG R03220; MetaNetX MNXR96880

279. pyrroline-5-carboxylate reductase, EC 1.5.1.2
   1-pyrroline-5-carboxylate + 2 H+ + NADPH → L-proline + NADP(+)  (cytoplasm)
   Genes: PAPLA_05909
   Rhea 14109; KEGG R01251; MetaNetX MNXR102302;MNXR139030

280. squalene epoxidase (NAD), EC 1.14.14.17
   H+ + NADH + oxygen + squalene → (S)-2,3-epoxysqualene + H2O + NAD  (endoplasmic reticulum)
   Genes: PAPLA_02897
   MetaNetX MNXR104528

281. squalene epoxidase (NADP), EC 1.14.14.17
   H+ + NADPH + oxygen + squalene → (S)-2,3-epoxysqualene + H2O + NADP(+)  (endoplasmic reticulum)
   Genes: PAPLA_02897
   KEGG R02874; MetaNetX MNXR104447

282. trans-pentaprenyltranstransferase, EC 2.5.1.-
   isopentenyl diphosphate + pentaprenyl diphosphate → diphosphate + hexaprenyl diphosphate  (mitochondrion)
   Genes: PAPLA_04850
   Rhea 22632; KEGG R05613; MetaNetX MNXR103150

283. hydroxybenzoate octaprenyltransferase, EC 2.5.1.39
   4-hydroxybenzoate + hexaprenyl diphosphate → 3-hexaprenyl-4-hydroxybenzoic acid + diphosphate  (mitochondrion)
   Genes: PAPLA_00457
   Rhea 44556; KEGG R05616; MetaNetX MNXR100569

284. UDPglucose 4-epimerase, EC 5.1.3.2, 5.1.3.3
   UDP-D-glucose ⇌ UDP-D-galactose  (cytoplasm)
   Genes: PAPLA_04096 or PAPLA_05330
   Rhea 22168; KEGG R00291; MetaNetX MNXR105057;MNXR138907;MNXR141788

285. B-hydroxyacyl-CoA dehydratase (trans-tetradec-2-enoyl-CoA), EC 4.2.1.134
   (S)-3-hydroxytetradecanoyl-CoA ⇌ H2O + trans-tetradec-2-enoyl-CoA  (endoplasmic reticulum membrane)
   Genes: PAPLA_05164
   Rhea 31171; KEGG R04740; MetaNetX MNXR97891

286. trans-2-enoyl-CoA reductase (n-C14:0CoA), EC 1.3.1.93
   H+ + NADPH + trans-tetradec-2-enoyl-CoA → myristoyl-CoA + NADP(+)  (endoplasmic reticulum membrane)
   Genes: PAPLA_04901
   Rhea 44968; KEGG R03989; MetaNetX MNXR95374

287. B-hydroxyacyl-CoA dehydratase (trans-hexadec-2-enoyl-CoA), EC 4.2.1.134
   (S)-3-hydroxypalmitoyl-CoA ⇌ H2O + trans-hexadec-2-enoyl-CoA  (endoplasmic reticulum membrane)
   Genes: PAPLA_05164
   Rhea 31163; KEGG R04738; MetaNetX MNXR97892

288. trans-2-enoyl-CoA reductase (n-C16:0CoA), EC 1.3.1.93
   H+ + NADPH + trans-hexadec-2-enoyl-CoA → palmitoyl-CoA + NADP(+)  (endoplasmic reticulum membrane)
   Genes: PAPLA_04901
   Rhea 36143; KEGG R01278; MetaNetX MNXR95375

289. B-hydroxyacyl-CoA dehydratase (trans-octadec-2-enoyl-CoA), EC 4.2.1.134
   3-hydroxyoctadecanoyl-CoA ⇌ H2O + trans-octadec-2-enoyl-CoA  (endoplasmic reticulum membrane)
   Genes: PAPLA_05164
   Rhea 35347; KEGG R07760; MetaNetX MNXR103466

290. trans-2-enoyl-CoA reductase (n-C18:0CoA), EC 1.3.1.93
   H+ + NADPH + trans-octadec-2-enoyl-CoA → stearoyl-CoA + NADP(+)  (endoplasmic reticulum membrane)
   Genes: PAPLA_04901
   Rhea 35351; KEGG R07761; MetaNetX MNXR97895

291. B-hydroxyacyl-CoA dehydratase (trans-icos-2-enoyl-CoA), EC 4.2.1.134
   3-hydroxyicosanoyl-CoA ⇌ H2O + trans-icos-2-enoyl-CoA  (endoplasmic reticulum membrane)
   Genes: PAPLA_05164

292. trans-2-enoyl-CoA reductase (n-C20:0CoA), EC 1.3.1.93
   H+ + NADPH + trans-icos-2-enoyl-CoA → icosanoyl-CoA + NADP(+)  (endoplasmic reticulum membrane)
   Genes: PAPLA_04901

293. B-hydroxyacyl-CoA dehydratase (trans-docos-2-enoyl-CoA), EC 4.2.1.134
   3-hydroxydocosanoyl-CoA ⇌ H2O + trans-docos-2-enoyl-CoA  (endoplasmic reticulum membrane)
   Genes: PAPLA_05164
   Rhea 39187; MetaNetX MNXR103456

294. trans-2-enoyl-CoA reductase (n-C22:0CoA), EC 1.3.1.93
   H+ + NADPH + trans-docos-2-enoyl-CoA → docosanoyl-CoA + NADP(+)  (endoplasmic reticulum membrane)
   Genes: PAPLA_04901
   Rhea 39191; MetaNetX MNXR103457

295. B-hydroxyacyl-CoA dehydratase (trans-tetracos-2-enoyl-CoA), EC 4.2.1.134
   3-hydroxytetracosanoyl-CoA ⇌ H2O + trans-tetracos-2-enoyl-CoA  (endoplasmic reticulum membrane)
   Genes: PAPLA_05164
   MetaNetX MNXR138742

296. trans-2-enoyl-CoA reductase (n-C24:0CoA), EC 1.3.1.93
   H+ + NADPH + trans-tetracos-2-enoyl-CoA → tetracosanoyl-CoA + NADP(+)  (endoplasmic reticulum membrane)
   Genes: PAPLA_04901

297. B-hydroxyacyl-CoA dehydratase (trans-hexacos-2-enoyl-CoA), EC 4.2.1.134
   (S)-3-hydroxyhexacosanoyl-CoA ⇌ H2O + trans-hexacos-2-enoyl-CoA  (endoplasmic reticulum membrane)
   Genes: PAPLA_05164

298. trans-2-enoyl-CoA reductase (n-C26:0CoA), EC 1.3.1.93
   H+ + NADPH + trans-hexacos-2-enoyl-CoA → NADP(+) + hexacosanoyl-CoA  (endoplasmic reticulum membrane)
   Genes: PAPLA_04901
   Rhea 39215; MetaNetX MNXR118013

299. acyl-CoA oxidase (palmitoleoyl-CoA), EC 1.3.3.6
   oxygen + palmitoleoyl-CoA(4-) → hydrogen peroxide + trans-2,cis-9-hexadecadienoyl-CoA  (peroxisome)
   Genes: PAPLA_02012 or PAPLA_02013

300. acyl-CoA oxidase (oleoyl-CoA), EC 1.3.3.6
   oleoyl-CoA + oxygen → hydrogen peroxide + trans-2,cis-9-octadecadienoyl-CoA  (peroxisome)
   Genes: PAPLA_02012 or PAPLA_02013

301. acetyl-CoA C-acyltransferase (acetyl-CoA), EC 2.3.1.16
   CoA + acetoacetyl-CoA → 2 acetyl-CoA  (peroxisome)
   Genes: PAPLA_00899 or PAPLA_01492 or PAPLA_01644
   Rhea 21036; KEGG R00238; MetaNetX MNXR95194

302. acetyl-CoA C-acyltransferase (butanoyl-CoA), EC 2.3.1.16
   CoA + 3-oxohexanoyl-CoA → acetyl-CoA + butanoyl-CoA  (peroxisome)
   Genes: PAPLA_00899 or PAPLA_01492 or PAPLA_01644
   Rhea 31111; KEGG R01177; MetaNetX MNXR95196

303. acyl-CoA oxidase (butanoyl-CoA), EC 1.3.3.6
   oxygen + butanoyl-CoA → hydrogen peroxide + but-2-enoyl-CoA  (peroxisome)
   Genes: PAPLA_02012 or PAPLA_02013
   Rhea 41964; MetaNetX MNXR127857

304. acetyl-CoA C-acyltransferase (hexanoyl-CoA), EC 2.3.1.16
   CoA + 3-oxooctanoyl-CoA → acetyl-CoA + hexanoyl-CoA  (peroxisome)
   Genes: PAPLA_00899 or PAPLA_01492 or PAPLA_01644
   Rhea 31203; KEGG R04747; MetaNetX MNXR109092

305. acyl-CoA oxidase (hexanoyl-CoA), EC 1.3.3.6
   oxygen + hexanoyl-CoA → hydrogen peroxide + trans-hex-2-enoyl-CoA  (peroxisome)
   Genes: PAPLA_02012 or PAPLA_02013
   Rhea 40311; MetaNetX MNXR127546

306. acetyl-CoA C-acyltransferase (stearoyl-CoA), EC 2.3.1.16
   CoA + 3-oxoicosanoyl-CoA → acetyl-CoA + stearoyl-CoA  (peroxisome)
   Genes: PAPLA_00899 or PAPLA_01492 or PAPLA_01644

307. acyl-CoA oxidase (octadecanoyl-CoA), EC 1.3.3.6
   oxygen + stearoyl-CoA → hydrogen peroxide + trans-octadec-2-enoyl-CoA  (peroxisome)
   Genes: PAPLA_02012 or PAPLA_02013
   Rhea 38971; MetaNetX MNXR95368

308. acetyl-CoA C-acyltransferase (icosanoyl-CoA), EC 2.3.1.16
   CoA + 3-oxodocosanoyl-CoA → acetyl-CoA + icosanoyl-CoA  (peroxisome)
   Genes: PAPLA_00899 or PAPLA_01492 or PAPLA_01644

309. acyl-CoA oxidase (icosanoyl-CoA), EC 1.3.3.6
   oxygen + icosanoyl-CoA → hydrogen peroxide + trans-icos-2-enoyl-CoA  (peroxisome)
   Genes: PAPLA_02012 or PAPLA_02013

310. acetyl-CoA C-acyltransferase (docosanoyl-CoA), EC 2.3.1.16
   CoA + 3-oxotetracosanoyl-CoA → acetyl-CoA + docosanoyl-CoA  (peroxisome)
   Genes: PAPLA_00899 or PAPLA_01492 or PAPLA_01644

311. acyl-CoA oxidase (docosanoyl-CoA), EC 1.3.3.6
   oxygen + docosanoyl-CoA → hydrogen peroxide + trans-docos-2-enoyl-CoA  (peroxisome)
   Genes: PAPLA_02012 or PAPLA_02013

312. acetyl-CoA C-acyltransferase (cis-tetradec-7-enoyl-CoA), EC 2.3.1.16
   CoA + 3-oxo-cis-hexadec-9-enoyl-CoA → acetyl-CoA + cis-tetradec-7-enoyl-CoA  (peroxisome)
   Genes: PAPLA_00899 or PAPLA_01492 or PAPLA_01644

313. acyl-CoA oxidase (cis-tetradec-7-enoyl-CoA), EC 1.3.3.6
   oxygen + cis-tetradec-7-enoyl-CoA → hydrogen peroxide + trans-2,cis-7-tetradecadienoyl-CoA  (peroxisome)
   Genes: PAPLA_02012 or PAPLA_02013

314. acetyl-CoA C-acyltransferase (cis-dodec-5-enoyl-CoA), EC 2.3.1.16
   CoA + 3-oxo-cis-tetradec-7-enoyl-CoA → acetyl-CoA + cis-dodec-5-enoyl-CoA  (peroxisome)
   Genes: PAPLA_00899 or PAPLA_01492 or PAPLA_01644

315. acyl-CoA oxidase (cis-dodec-5-enoyl-CoA), EC 1.3.3.6
   oxygen + cis-dodec-5-enoyl-CoA → hydrogen peroxide + trans-2,cis-5-dodecadienoyl-CoA  (peroxisome)
   Genes: PAPLA_02012 or PAPLA_02013

316. acetyl-CoA C-acyltransferase (cis-dec-3-enoyl-CoA), EC 2.3.1.16
   CoA + 3-oxo-cis-dodec-5-enoyl-CoA → acetyl-CoA + cis-dec-3-enoyl-CoA  (peroxisome)
   Genes: PAPLA_00899 or PAPLA_01492 or PAPLA_01644

317. acetyl-CoA C-acyltransferase (cis-hexadec-7-enoyl-CoA), EC 2.3.1.16
   CoA + 3-oxo-cis-octadec-9-enoyl-CoA → acetyl-CoA + cis-hexadec-7-enoyl-CoA  (peroxisome)
   Genes: PAPLA_00899 or PAPLA_01492 or PAPLA_01644

318. acyl-CoA oxidase (cis-hexadec-7-enoyl-CoA), EC 1.3.3.6
   oxygen + cis-hexadec-7-enoyl-CoA → hydrogen peroxide + trans-2,cis-7-hexadecadienoyl-CoA  (peroxisome)
   Genes: PAPLA_02012 or PAPLA_02013

319. acetyl-CoA C-acyltransferase (cis-tetradec-5-enoyl-CoA), EC 2.3.1.16
   CoA + 3-oxo-cis-hexadec-7-enoyl-CoA → acetyl-CoA + cis-tetradec-5-enoyl-CoA  (peroxisome)
   Genes: PAPLA_00899 or PAPLA_01492 or PAPLA_01644

320. acyl-CoA oxidase (cis-tetradec-5-enoyl-CoA), EC 1.3.3.6
   oxygen + cis-tetradec-5-enoyl-CoA → hydrogen peroxide + trans-2,cis-5-tetradecadienoyl-CoA  (peroxisome)
   Genes: PAPLA_02012 or PAPLA_02013

321. acetyl-CoA C-acyltransferase (cis-dodec-3-enoyl-CoA), EC 2.3.1.16
   CoA + 3-oxo-cis-tetradec-5-enoyl-CoA → acetyl-CoA + cis-dodec-3-enoyl-CoA  (peroxisome)
   Genes: PAPLA_00899 or PAPLA_01492 or PAPLA_01644

322. raffinose invertase, EC 5.3.1.16
   raffinose → D-fructose + melibiose  (extracellular)
   Genes: PAPLA_03678
   KEGG R02410;R06100; MetaNetX MNXR138738;MNXR139103

323. 3-isopropylmalate dehydrogenase, EC 1.1.1.85
   (2R,3S)-3-isopropylmalate + NAD → (2S)-2-isopropyl-3-oxosuccinate + H+ + NADH  (cytoplasm)
   Genes: PAPLA_02049 or PAPLA_03179 or PAPLA_03462

324. 2-oxo-4-methyl-3-carboxypentanoate decarboxylation, EC 2.6.1.42
   (2S)-2-isopropyl-3-oxosuccinate + H+ → 4-methyl-2-oxopentanoate + CO2  (cytoplasm)
   Genes: PAPLA_03250
   Rhea 25078; KEGG R01652; MetaNetX MNXR102180

325. nucleoside diphosphate kinase, EC 2.7.4.6
   ATP + dADP → ADP + dATP  (cytoplasm)
   Genes: PAPLA_01099 or PAPLA_04870

326. nucleoside diphosphate kinase, EC 2.7.4.6
   ATP + dCDP → ADP + dCTP  (cytoplasm)
   Genes: PAPLA_01099 or PAPLA_04870

327. nucleoside diphosphate kinase, EC 2.7.4.6
   ATP + dGDP → ADP + dGTP  (cytoplasm)
   Genes: PAPLA_01099 or PAPLA_04870

328. nucleoside diphosphate kinase, EC 2.7.4.6
   ATP + dTDP → ADP + dTTP  (cytoplasm)
   Genes: PAPLA_01099 or PAPLA_04870

329. nucleoside diphosphate kinase, EC 2.7.4.6
   ATP + GDP → ADP + GTP  (cytoplasm)
   Genes: PAPLA_01099 or PAPLA_04870

330. nucleoside diphosphate kinase, EC 2.7.4.6
   ATP + IDP → ADP + ITP  (cytoplasm)
   Genes: PAPLA_01099 or PAPLA_04870

331. nucleoside diphosphate kinase, EC 2.7.4.6
   ATP + dIDP ⇌ ADP + dITP  (cytoplasm)
   Genes: PAPLA_01099 or PAPLA_04870

332. nucleoside diphosphate kinase, EC 2.7.4.6
   ATP + dUDP ⇌ ADP + dUTP  (cytoplasm)
   Genes: PAPLA_01099 or PAPLA_04870

333. nucleoside-diphosphate kinase (ATP:UDP), EC 2.7.4.6
   ATP + UDP → ADP + UTP  (cytoplasm)
   Genes: PAPLA_01099 or PAPLA_04870

334. protoporphyrinogen oxidase, EC 1.3.3.4
   3 oxygen + 2 protoporphyrinogen → 6 H2O + 2 protoporphyrin  (mitochondrion)
   Genes: PAPLA_06350

335. ferrochelatase, EC 4.99.1.1
   iron(2+) + protoporphyrin → ferroheme b + 2 H+  (mitochondrion)
   Genes: PAPLA_05971
   Rhea 22584; MetaNetX MNXR99471

336. Heme O synthase, EC 2.5.1.-
   farnesyl diphosphate + ferroheme b + H2O → diphosphate + heme o  (mitochondrion)
   Genes: PAPLA_04291
   Rhea 28070; MetaNetX MNXR100596

337. mannose-1-phosphate guanylyltransferase, EC 2.7.7.13
   D-mannose 1-phosphate + GTP + H+ → diphosphate + GDP-alpha-D-mannose  (cytoplasm)
   KEGG R00885; MetaNetX MNXR138572

338. 2-dehydropantoate 2-reductase, EC 1.1.1.169
   2-dehydropantoate + H+ + NADPH → (R)-pantoate + NADP(+)  (cytoplasm)
   Genes: PAPLA_05842

339. 2-hexaprenyl-6-methoxyphenol monooxygenase, EC 1.14.13.-, 2.1.1.114, 2.1.1.201, 2.1.1.64, 2.7.-.-
   2-hexaprenyl-6-methoxyphenol + oxygen → 2-hexaprenyl-6-methoxy-1,4-benzoquinone + H2O  (mitochondrion)
   Genes: PAPLA_02366 and PAPLA_05126 and PAPLA_06261 and PAPLA_04409 and PAPLA_04581 and PAPLA_04074

340. 2-hexaprenyl-6-methoxy-1,4-benzoquinone methyltransferase, EC 1.14.13.-, 2.1.1.114, 2.1.1.201, 2.1.1.64, 2.7.-.-
   2-hexaprenyl-6-methoxy-1,4-benzoquinone + S-adenosyl-L-methionine → 2-hexaprenyl-6-methoxy-3-methyl-1,4-benzoquinone + H+ + S-adenosyl-L-homocysteine  (mitochondrion)
   Genes: PAPLA_02366 and PAPLA_05126 and PAPLA_06261 and PAPLA_04409 and PAPLA_04581 and PAPLA_04074

341. quinone oxidoreductase, EC 1.14.13.-, 2.1.1.114, 2.1.1.201, 2.1.1.64, 2.7.-.-
   2-hexaprenyl-6-methoxy-3-methyl-1,4-benzoquinone + H+ + NADH + oxygen → 2-hexaprenyl-5-hydroxy-6-methoxy-3-methyl-1,4-benzoquinone + H2O + NAD  (mitochondrion)
   Genes: PAPLA_02366 and PAPLA_05126 and PAPLA_06261 and PAPLA_04409 and PAPLA_04581 and PAPLA_04074

342. hexaprenyldihydroxybenzoate methyltransferase, EC 1.14.13.-, 2.1.1.114, 2.1.1.201, 2.1.1.64, 2.7.-.-
   2-hexaprenyl-5-hydroxy-6-methoxy-3-methyl-1,4-benzoquinone + H+ + S-adenosyl-L-methionine → S-adenosyl-L-homocysteine + ubiquinol-6  (mitochondrion)
   Genes: PAPLA_02366 and PAPLA_05126 and PAPLA_06261 and PAPLA_04409 and PAPLA_04581 and PAPLA_04074

343. S-adenosyl-L-methionine:3-hexaprenyl-4,5-dihydroxylate O-methyltransferase, EC 1.14.13.-, 2.1.1.114, 2.1.1.201, 2.1.1.64, 2.7.-.-
   3-hexaprenyl-4,5-dihydroxybenzoic acid + S-adenosyl-L-methionine → 3-hexaprenyl-4-hydroxy-5-methoxybenzoic acid + H+ + S-adenosyl-L-homocysteine  (mitochondrion)
   Genes: PAPLA_02366 and PAPLA_05126 and PAPLA_06261 and PAPLA_04409 and PAPLA_04581 and PAPLA_04074

344. tetrahydrofolate aminomethyltransferase, EC 1.4.4.2, 1.8.1.4, 2.1.2.10
   5,10-methenyl-THF + H2O → 5-formyltetrahydrofolic acid + H+  (mitochondrion)
   Genes: PAPLA_06127 and PAPLA_02484 and PAPLA_00539

345. asparagine synthase (glutamine-hydrolysing), EC 6.3.5.4
   ATP + H2O + L-aspartate + L-glutamine → AMP + diphosphate + H+ + L-asparagine + L-glutamate  (cytoplasm)
   Genes: PAPLA_00712
   Rhea 12228; KEGG R00578; MetaNetX MNXR96059

346. L-asparaginase, EC 3.5.1.1
   H2O + L-asparagine → ammonium + L-aspartate  (cytoplasm)
   Genes: PAPLA_03531
   Rhea 21016; KEGG R00485; MetaNetX MNXR96056

347. aspartate kinase, EC 2.7.2.4
   ATP + L-aspartate → 4-phospho-L-aspartate + ADP  (cytoplasm)

348. aspartate-semialdehyde dehydrogenase, EC 1.2.1.11
   4-phospho-L-aspartate + H+ + NADPH → L-aspartate 4-semialdehyde + NADP(+) + phosphate  (cytoplasm)
   Genes: PAPLA_04388
   Rhea 24284; KEGG R02291; MetaNetX MNXR96039

349. homoserine dehydrogenase (NADH), EC 1.1.1.3
   H+ + L-aspartate 4-semialdehyde + NADH → L-homoserine + NAD  (cytoplasm)
   Genes: PAPLA_01282
   Rhea 15757; KEGG R01773; MetaNetX MNXR100735

350. homoserine kinase, EC 2.7.1.39
   ATP + L-homoserine → ADP + H+ + O-phospho-L-homoserine  (cytoplasm)
   Genes: PAPLA_03489
   Rhea 13985; KEGG R01771; MetaNetX MNXR100737

351. threonine synthase, EC 4.2.3.1
   H2O + O-phospho-L-homoserine → L-threonine + phosphate  (cytoplasm)
   Genes: PAPLA_03659
   Rhea 10840; KEGG R01466; MetaNetX MNXR104846

352. L-threonine deaminase, EC 4.3.1.17, 4.3.1.19
   L-threonine → 2-oxobutanoate + ammonium  (cytoplasm)
   Genes: PAPLA_00968
   Rhea 22108; KEGG R00996; MetaNetX MNXR104714

353. homoserine dehydrogenase (NADP), EC 1.1.1.3
   H+ + L-aspartate 4-semialdehyde + NADPH → L-homoserine + NADP(+)  (cytoplasm)
   Genes: PAPLA_01282
   Rhea 15761; KEGG R01775; MetaNetX MNXR100734

354. glycerol-3-phosphate dehydrogenase (fad), EC 1.1.5.3
   FAD + glycerol 3-phosphate → dihydroxyacetone phosphate + FADH2  (mitochondrion)
   Genes: PAPLA_01023
   Rhea 31283; KEGG R00848; MetaNetX MNXR99875;MNXR99878

355. glycerol-3-phosphate dehydrogenase (NAD), EC 1.1.1.8
   dihydroxyacetone phosphate + H+ + NADH → glycerol 3-phosphate + NAD  (mitochondrion)
   Genes: PAPLA_02776 or PAPLA_04610
   Rhea 11092; KEGG R00842; MetaNetX MNXR99876

Subsystem: Biosynthesis of secondary metabolites